Pathway figure: Hypothetical mechanisms by which the esophageal microbiota participates in the pathogenesis of Barrett's esophagus (BE) and esophageal adenocarcinoma (EAC)
Paper: Alteration of the esophageal microbiota in Barrett's esophagus and esophageal adenocarcinoma. Jing Lv, et al. World J Gastroenterol. 2019 May 14;25(18):2149-2161. PMC6526156, F1
Candidate Homo sapiens genes, from OCR of the figure and alias matching: CXCL8, CXCL9, IRF6, TLR4, PPBP, CXCL10, CXCL13, PF4, CXCL3, CXCL12, CXCL14, CXCL2, CXCL1, CXCL11, CXCL5, CXCL6

Caption: Hypothetical mechanisms by which the esophageal microbiota participates in the pathogenesis of Barrett's esophagus (BE) and esophageal adenocarcinoma (EAC). The microbial dysbiosis in the esophagus is associated with abnormal esophagus. Normal esophagus harbors a larger proportion of gram-positive bacteria, whereas the microbiota in abnormal esophagus is dominated by gram-negative bacteria. This shift from a gram-positive aerobic microbiota to a gram-negative anaerobic microbiota may interact with inflammatory cells and promote the production and secretion of inflammatory factors, such as cytokines and chemokines. In addition, the increase in gram-negative bacteria and their components/products, including LPS, DNA and RNA, may stimulate TLRs (mainly TLR4). TLR4 expression in the esophageal epithelium of BE/EAC is upregulated. As the natural ligands of LPS, TLR4 may play an important role in pathogenesis, whose activation could trigger the NF-κB pathway. These interactions mentioned above may stimulate activation of certain intercellular signaling pathways, such as NF-κB. This activation may upregulate the expression of target genes. Moreover, genotoxins generated by some bacteria may cause genomic instability and DNA damage. The end effects might be the induction of inflammation, BE transformation and carcinogenesis. However, whether the microbiota plays a causative role in BE/EAC progression is still unclear. LPS: lipopolysaccharides; NF-κB: nuclear factor kappa B; TLRs: toll-like receptors; BE: Barrett's esophagus; EAC: Esophageal adenocarcinoma.
